Causal activity model. Organism: Mus musculus.

1. ribonucleoside-diphosphate reductase activity, glutaredoxin disulfide as acceptor, enabled by ribonucleoside-diphosphate reductase complex [PMID 19176520]
   UDP(3-) => dUDP(3-) [PMID 19176520]
   part of: dTMP biosynthetic process (happens during S phase) [PMID 3043191]
   provides input for step 4 (Nme1 nucleoside diphosphate kinase activity) [PMID 19176520, PMID 9488696]; step 3 (Nme2 nucleoside diphosphate kinase activity) [PMID 19176520, PMID 9488696]; step 2 (Nme3 nucleoside diphosphate kinase activity) [PMID 19176520]
2. nucleoside diphosphate kinase activity, enabled by Nme3 [PMID 22438820]
   dUDP(3-) => dUTP(4-)
   part of: dTMP biosynthetic process (happens during S phase) [PMID 26299592]
3. nucleoside diphosphate kinase activity, enabled by Nme2 [PMID 9488696]
   dUDP(3-) => dUTP(4-) [PMID 9488696]
   part of: dTMP biosynthetic process (happens during S phase) [PMID 26299592]
4. nucleoside diphosphate kinase activity, enabled by Nme1 [PMID 9488696]
   dUDP(3-) => dUTP(4-) [PMID 9488696]
   part of: dTMP biosynthetic process (happens during S phase) [PMID 26299592]
5. dUTP diphosphatase activity, enabled by Dut [PMID 8631816]
   dUTP(4-) => dUMP(2-) [PMID 8631816]
   occurs in: nucleus [PMID 8631816]
   part of: dTMP biosynthetic process (happens during S phase) [PMID 10952785, PMID 15322254]
6. dihydrofolate reductase activity, enabled by Dhfr [PMID 360074]
   occurs in: nucleus [PMID 19513116]
   provides input for step 8 (Shmt1 glycine hydroxymethyltransferase activity) [PMID 19513116, PMID 360074]; step 7 (Shmt2 glycine hydroxymethyltransferase activity) [PMID 19513116, PMID 360074]
7. glycine hydroxymethyltransferase activity, enabled by Shmt2 [PMID 19513116]
   occurs in: nucleus [PMID 19513116]
   provides input for step 9 (Tyms thymidylate synthase activity) [PMID 19513116]
8. glycine hydroxymethyltransferase activity, enabled by Shmt1 [PMID 19513116]
   occurs in: nucleus [PMID 19513116]
   provides input for step 9 (Tyms thymidylate synthase activity) [PMID 19513116]
9. thymidylate synthase activity, enabled by Tyms [PMID 22057276]
   dUMP(2-) => dTMP(2-) [PMID 8631816]
   occurs in: nucleus [PMID 22057276]
   part of: dTMP biosynthetic process (happens during S phase) [PMID 22057276]
   provides input for step 6 (Dhfr dihydrofolate reductase activity) [PMID 360074]
Other statements:
- Rrm1 (part of ribonucleoside-diphosphate reductase complex) [PMID 19176520]
- Rrm2 (part of ribonucleoside-diphosphate reductase complex) [PMID 19176520]

Gene products: Dhfr, Dut, Nme1, Nme2, Nme3, Rrm1, Rrm2, Shmt1, Shmt2, Tyms

Model: dTMP biosynthetic process1A (Mouse)
Sourced from: gomodel:R-HSA-499943